Organism: Homo sapiens
EC: 3.1.26.4
Location: Cytoplasm (Potential)
General function: Involved in nucleic acid binding
Specific function: Endonuclease that specifically degrades the RNA of RNA- DNA hybrids
Domains: Cauli_VI (PF01693), RnaseH (PF00075)

Associated metabolites
Magnesium; Manganese

Gene Ontology
Function: nucleic acid binding; ion binding; nuclease activity; endonuclease activity; endoribonuclease activity; endoribonuclease activity, producing 5'-phosphomonoesters; ribonuclease h activity; cation binding; metal ion binding; hydrolase activity, acting on ester bonds; binding; catalytic activity; hydrolase activity; magnesium ion binding

References
PMID 15815621, PMID 15489334, PMID 16303743, PMID 9799596, PMID 9512096, PMID 9894807, PMID 10497183

Protein: Ribonuclease H1 (gene RNASEH1, UniProt O60930, HMDBP08808, locus 2p25); also called RNase H1, Ribonuclease H type II